Protoporphyrin-IX biosynthesis in Thioalkalivibrio sulfidiphilus (strain HL-EbGR7)

Class: Porphyrin-containing compound metabolism

Sub-pathway: 5-aminolevulinate from L-glutamyl-tRNA(Glu)
Step 2 of 2: Glutamate-1-semialdehyde 2,1-aminomutase, gene hemL (Tgr7_2421), UniProt B8GLE4, EC 5.4.3.8
  (S)-4-amino-5-oxopentanoate = 5-aminolevulinate [RHEA:14265]
  Cofactors: pyridoxal 5'-phosphate
  Location: Cytoplasm
  Evidence for the pathway: by sequence model

Sub-pathway: coproporphyrinogen-III from 5-aminolevulinate
Step 2 of 4: Porphobilinogen deaminase, gene hemC (Tgr7_0029), UniProt B8GSU8, EC 2.5.1.61
  4 porphobilinogen + H2O = hydroxymethylbilane + 4 NH4(+) [RHEA:13185]
  Cofactors: dipyrromethane
  Function: Tetrapolymerization of the monopyrrole PBG into the hydroxymethylbilane pre-uroporphyrinogen in several discrete steps.
  Evidence for the pathway: by sequence model
Step 4 of 4: Uroporphyrinogen decarboxylase, gene hemE (Tgr7_3020), UniProt B8GPU3, EC 4.1.1.37
  uroporphyrinogen III + 4 H(+) = coproporphyrinogen III + 4 CO2 [RHEA:19865]
  Location: Cytoplasm
  Function: Catalyzes the decarboxylation of four acetate groups of uroporphyrinogen-III to yield coproporphyrinogen-III.
  Evidence for the pathway: by sequence model

Sub-pathway: protoporphyrinogen-IX from coproporphyrinogen-III (O2 route)
Step 1 of 1: Oxygen-dependent coproporphyrinogen-III oxidase, gene hemF (Tgr7_0116), UniProt B8GTF9, EC 1.3.3.3
  coproporphyrinogen III + O2 + 2 H(+) = protoporphyrinogen IX + 2 CO2 + 2 H2O [RHEA:18257]
  Cofactors: a divalent metal cation
  Location: Cytoplasm
  Function: Involved in the heme biosynthesis. Catalyzes the aerobic oxidative decarboxylation of propionate groups of rings A and B of coproporphyrinogen-III to yield the vinyl groups in protoporphyrinogen-IX.
  Evidence for the pathway: by sequence model
